Specific Medicinal Plant Polysaccharides Effectively Enhance the Potency of a DC-Based Vaccine against Mouse Mammary Tumor Metastasis
Specific Medicinal Plant Polysaccharides Effectively Enhance the Potency of a DC-Based Vaccine against Mouse Mammary Tumor Metastasis. Wei Ting Chang, et al. PLoS One. 2015;10(3):e0122374. PMC4380423, F5

The relationships between the biological functions and cytokines/chemokines of (A) DC+TCL+Cp, (B) DC+TCL+Am, (C) DC+TCL+[Am+Cp] and (D) DC+TCL+LPS were analyzed using Ingenuity Pathway Analysis (IPA) software. The cytokine/chemokine expression was determined by specific cytokine array (R&D Systems, Minneapolis, MN) and the expression levels that were altered more than two-fold in TCL groups were used in an IPA study. The signaling hubs (functions) include the differentiation of lymphocytes and dendritic cells, proliferation of helper T cells and monocytes, recruitment of phagocytes, chemotaxis of lymphocytes and inhibition of tumor growth.

Text mining of the figure suggests these Homo sapiens genes: TH, IL5, TREM1, CSF3, IL10, IL1B, IL7, TNF, CD2, CCL1, CSF1, CSF2, IL6
